MNXR137482: CDP-diacylglycerol-inositon-3-phosphatidyltransferase

Reaction: CMP (MNXM1103302) + phosphatidyl-1D-myo-inositol-C160 (MNXM12650) = myo-inositol (MNXM1105941) + CDP-1,2-dihexadecanoylglycerol (MNXM734067)
Not balanced or not checked.
Compounds:
- CMP (MNXM1103302; chebi:60377), C9H12N3O8P, charge -2, SMILES NC1=NC(=O)N([C@@H]2O[C@H](COP(=O)([O-])[O-])[C@@H](O)[C@H]2O)C=C1
- phosphatidyl-1D-myo-inositol-C160 (MNXM12650; seedM:cpd16974)
- myo-inositol (MNXM1105941; chebi:17268), C6H12O6, charge 0, SMILES O[C@H]1[C@H](O)[C@@H](O)[C@H](O)[C@@H](O)[C@H]1O
- CDP-1,2-dihexadecanoylglycerol (MNXM734067; seedM:cpd15419)

The same reaction in each source database:
- ModelSEED rxn13438 (CDP-diacylglycerol-inositon-3-phosphatidyltransferase; CDPPT160): L-Inositol + CDP-1,2-dihexadecanoylglycerol = CMP + H+ + phosphatidyl-1D-myo-inositol-C160
